MNXR147137: CTP:dolichol O-phosphotransferase

Reaction: CDP + dolichyl phosphate = CTP + C80 dolichol
Not balanced or not checked.
EC numbers: 2.7.1.108 (dolichol kinase)

The same reaction in each source database:
- ModelSEED rxn05920 (CTP:dolichol O-phosphotransferase; Dolichol kinase; R01018): CTP + Dolichol = H+ + CDP + Dolichyl phosphate
